Protein-Arginine-Imidazolidine (cpd36747) in ModelSEED biochemistry

formula C9H18N4O3R2, charge 2; SMILES *[NH2+][C@@H](CCCNC1=[NH+]C(C)(O)C(O)N1)C(*)=O

Synonyms: a [protein]-L-lysine-N-2-(4,5-dihydro-4-methyl-1H-imidazol-4,5-diol)

MetaCyc Protein-Arginine-Imidazolidine

Formed in:
- Protein-Arginine-Aminocarbinol <=> Protein-Arginine-Imidazolidine (rxn42302)
Consumed in:
- Protein-Arginine-Imidazolidine <=> H2O + Protein-Arginine-MGH1 (rxn47770)